A KEGG ortholog group

Pathways:
Bacterial secretion system (map03070)

Functional classification:
KEGG Orthology (KO) > Brite Hierarchies > Protein families: signaling and cellular processes > Secretion system
Secretion system > Type III secretion system > Type III secretion core apparatus

The ortholog described above: type III secretion protein W
KEGG ortholog K04058
Symbol: yscW, sctW

Genes in model organisms:
Pseudomonas aeruginosa PAO1: popN
